Type: synthetic organic, approved drug

Targets:
1. ABL proto-oncogene 1, non-receptor tyrosine kinase [ABL1] (inhibitor, inhibition, non-selective; pKd 9.5; human; PMID 23301703)
2. ABL proto-oncogene 1, non-receptor tyrosine kinase [ABL1] (inhibitor, inhibition, non-selective; pIC50 9.5; human; PMID 23301703)

Ligand: olverembatinib